MNXR130180: kanamycin kinase

Reaction: Neomycin B 3'-phosphate (MNXM168670) + ADP (MNXM40333) = ATP (MNXM3) + neomycin B (MNXM95425)
Not balanced or not checked.
Compounds:
- Neomycin B 3'-phosphate (MNXM168670; sabiorkM:26133)
- ADP (MNXM40333; chebi:456216), C10H12N5O10P2, charge -3, SMILES NC1=NC=NC2=C1N=CN2[C@@H]1O[C@H](COP(=O)([O-])OP(=O)([O-])[O-])[C@@H](O)[C@H]1O
- ATP (MNXM3; chebi:30616), C10H12N5O13P3, charge -4, SMILES NC1=NC=NC2=C1N=CN2[C@@H]1O[C@H](COP(=O)([O-])OP(=O)([O-])OP(=O)([O-])[O-])[C@@H](O)[C@H]1O
- neomycin B (MNXM95425; chebi:87835), C23H52N6O13, charge 6, SMILES [NH3+]C[C@@H]1O[C@H](O[C@H]2[C@@H](O)[C@H](O[C@@H]3[C@@H](O)[C@H]([NH3+])C[C@H]([NH3+])[C@H]3O[C@H]3O[C@H](C[NH3+])[C@@H](O)[C@H](O)[C@H]3[NH3+])O[C@@H]2CO)[C@H]([NH3+])[C@@H](O)[C@@H]1O
EC numbers: 2.7.1.95 (kanamycin kinase)

The same reaction in each source database:
- SABIO-RK 10957: ATP + Neomycin B = ADP + Neomycin B 3'-phosphate
